RRM2B (Homo sapiens): relations recorded in Recon X
The pairs below are inferred automatically from reactions and complexes. Any citations are for those, not for the pair itself.

RRM2B catalyses a step that follows the step catalysed by ABCD1 [PMID 15907797, 17530838, 18286258]; ACOT6 [PMID 9153233, 10092594, 10578051, 15907797, 16103133, 16940157 and 2 more]; ACSL1 [PMID 15907797, 17530838, 18286258]; ACSL3 [PMID 15907797, 17530838, 18286258]; ACSL5 [PMID 15907797, 17530838, 18286258]; ALAS1 [PMID 2263504, 7592562]; ALAS2 [PMID 2263504, 7592562]; ATP1A1 [PMID 1324004, 2206910, 8833915, 9159180, 10456317, 12719981 and 5 more]; ATP1A2 [PMID 1324004, 2206910, 8833915, 9159180, 10456317, 12719981 and 5 more]; ATP1A3 [PMID 1324004, 2206910, 8833915, 9159180, 10456317, 12719981 and 5 more]; ATP1A4 [PMID 1324004, 2206910, 8833915, 9159180, 10456317, 12719981 and 5 more]; ATP1B1 [PMID 1324004, 2206910, 8833915, 9159180, 10456317, 12719981 and 5 more]; ATP1B2 [PMID 1324004, 2206910, 8833915, 9159180, 10456317, 12719981 and 5 more]; ATP1B3 [PMID 1324004, 2206910, 8833915, 9159180, 10456317, 12719981 and 5 more]; ATP1B4 [PMID 1324004, 2206910, 8833915, 9159180, 10456317, 12719981 and 5 more]; BAAT [PMID 9153233, 10092594, 10578051, 15907797, 16103133, 16940157 and 2 more]; CMPK1 [PMID 6997299, 8483833, 10462544, 11912132]; DCK [PMID 6997299, 8483833, 9342341, 10387103, 12535661]; DHFR [PMID 1631094, 6504041, 6882460, 15153070]; ENTPD1 [PMID 7592562]; ENTPD3 [PMID 7592562]; ENTPD8 [PMID 7592562]; FASN [PMID 2669958, 11756679, 15507492, 15907797, 17530838, 18286258]; GCAT [PMID 2263504, 7592562]; GSR [PMID 2500149, 6841358, 7294831, 8143727, 15907797, 17530838 and 1 more].
RRM2B catalyses a step that follows the step catalysed by LPO [PMID 1324004, 2206910, 10753880, 12719981, 15166008, 16956961 and 2 more]; NME1 [PMID 6997299, 7050910, 8483833, 9924799]; NME2 [PMID 6997299, 7050910, 8483833, 9924799]; SCD [PMID 14967823, 15907797, 17530838, 18286258]; SLC11A2 [PMID 11076394, 11076396, 14579113, 14722772]; SLC12A1 [PMID 1324004, 2206910, 7629105, 8640224, 10617769, 12657561 and 7 more]; SLC12A4 [PMID 1324004, 2206910, 8663127, 10187864, 10347194, 10600773 and 8 more]; SLC12A5 [PMID 1324004, 2206910, 8663127, 10187864, 10347194, 10600773 and 8 more]; SLC12A6 [PMID 1324004, 2206910, 8663127, 10187864, 10347194, 10600773 and 8 more]; SLC12A7 [PMID 1324004, 2206910, 8663127, 10187864, 10347194, 10600773 and 8 more]; SLC13A1 [PMID 1324004, 2206910, 10811962, 11161786, 12719981, 14722772 and 4 more]; SLC13A2 [PMID 1324004, 2206910, 8946005, 8967342, 12177002, 12445824 and 6 more]; SLC13A3 [PMID 1324004, 2206910, 10099705, 10794676, 11076394, 11076396 and 7 more]; SLC13A4 [PMID 1324004, 2206910, 10535998, 12719981, 14722772, 15166008 and 4 more]; SLC13A5 [PMID 1324004, 2206910, 8946005, 8967342, 12177002, 12445824 and 6 more]; SLC17A1 [PMID 1324004, 2206910, 8815811, 12719981, 12750889, 12759754 and 6 more]; SLC17A2 [PMID 1324004, 2206910, 8815811, 12719981, 12750889, 12759754 and 6 more]; SLC17A3 [PMID 1324004, 2206910, 8815811, 12719981, 12750889, 12759754 and 6 more]; SLC17A4 [PMID 1324004, 2206910, 8815811, 12719981, 12750889, 12759754 and 6 more]; SLC19A1 [PMID 1631094, 6882460, 11375437, 14770311, 15153070]; SLC20A1 [PMID 1324004, 2206910, 8815811, 12719981, 12750889, 12759754 and 6 more]; SLC23A1 [PMID 1324004, 2206910, 10471399, 10556483, 10556521, 10631088 and 7 more]; SLC24A2 [PMID 1324004, 2206910, 9478004, 10484410, 10662833, 11294880 and 8 more]; SLC24A3 [PMID 1324004, 2206910, 9478004, 10484410, 10662833, 11294880 and 8 more]; SLC26A1 [PMID 12759755, 14722772].
RRM2B catalyses a step that follows the step catalysed by SLC26A11 [PMID 12759755, 14722772]; SLC26A2 [PMID 12759755, 14722772]; SLC26A3 [PMID 12759755, 14722772]; SLC26A7 [PMID 12759755, 14722772]; SLC26A9 [PMID 12759755, 14722772]; SLC27A2 [PMID 1324004, 2206910, 10479480, 12719981, 12856180, 14722772 and 5 more]; SLC27A3 [PMID 1324004, 2206910, 9878842, 12719981, 12856180, 14722772 and 5 more]; SLC27A4 [PMID 9, 2009, 1324004, 2206910, 9878842, 10518211 and 12 more]; SLC27A5 [PMID 1324004, 2206910, 10479480, 12719981, 12856180, 14722772 and 5 more]; SLC34A2 [PMID 1324004, 2206910, 8815811, 12719981, 12750889, 12759754 and 6 more]; SLC34A3 [PMID 1324004, 2206910, 8815811, 12719981, 12750889, 12759754 and 6 more]; SLC38A3 [PMID 1324004, 2206910, 10823827, 12719981, 12845534, 14722772 and 4 more]; SLC38A5 [PMID 1324004, 2206910, 10823827, 12719981, 12845534, 14722772 and 4 more]; SLC46A1 [PMID 1631094, 6882460, 15153070]; SLC4A1 [PMID 1324004, 2206910, 11302728, 12027221, 12719981, 14722772 and 4 more]; SLC4A10 [PMID 1324004, 2206910, 12719981, 14722772, 15166008, 16956961 and 2 more]; SLC4A2 [PMID 1324004, 2206910, 11302728, 12027221, 12719981, 14722772 and 4 more]; SLC4A7 [PMID 1324004, 2206910, 10993873, 11875267, 12719981, 14722772 and 4 more]; SLC4A8 [PMID 1324004, 2206910, 12719981, 14722772, 15166008, 16956961 and 2 more]; SLC4A9 [PMID 1324004, 2206910, 11302728, 12027221, 12719981, 14722772 and 4 more]; SLC5A1 [PMID 1324004, 1372904, 2206910, 2490366, 7537337, 7789985 and 16 more]; SLC5A10 [PMID 1324004, 1372904, 1415574, 2206910, 7537337, 7789985 and 11 more]; SLC5A11 [PMID 1324004, 1372904, 2206910, 7537337, 7789985, 12039040 and 9 more]; SLC5A12 [PMID 1324004, 1372904, 1415574, 2206910, 7537337, 7789985 and 11 more]; SLC5A2 [PMID 1324004, 1372904, 1415574, 2206910, 7537337, 7789985 and 11 more].
RRM2B catalyses a step that follows the step catalysed by SLC5A3 [PMID 1324004, 1372904, 1415574, 2206910, 2490366, 7537337 and 22 more]; SLC5A5 [PMID 1324004, 1372904, 2206910, 2490366, 7537337, 7789985 and 16 more]; SLC5A7 [PMID 1324004, 2206910, 11027560, 11068039, 12675135, 12719981 and 5 more]; SLC5A9 [PMID 1324004, 1372904, 1415574, 2206910, 7537337, 7789985 and 12 more]; SLC6A1 [PMID 1324004, 2206910, 12719981, 14722772, 15166008, 16956961 and 2 more]; SLC6A11 [PMID 1324004, 2206910, 12719981, 14722772, 15166008, 16956961 and 2 more]; SLC6A12 [PMID 1324004, 2206910, 12719981, 14722772, 15166008, 16956961 and 2 more]; SLC6A13 [PMID 1324004, 2206910, 12719981, 14722772, 15166008, 16956961 and 2 more]; SLC6A2 [PMID 1324004, 2206910, 12719981, 14722772, 15166008, 16956961 and 2 more]; SLC6A3 [PMID 1324004, 2206910, 12719981, 14722772, 15166008, 16956961 and 2 more]; SLC6A4 [PMID 1324004, 2206910, 12719981, 14722772, 15166008, 16956961 and 2 more]; SLC6A5 [PMID 1324004, 2206910, 12719981, 14722772, 15166008, 16956961 and 2 more]; SLC6A6 [PMID 1324004, 2206910, 12719981, 14722772, 15166008, 16956961 and 2 more]; SLC6A7 [PMID 1324004, 2206910, 12719981, 14722772, 15166008, 16956961 and 2 more]; SLC6A8 [PMID 1324004, 2206910, 12719981, 14722772, 15166008, 16956961 and 2 more]; SLC7A9 [PMID 1324004, 2206910, 11076394, 11076396, 12719981, 12811560 and 6 more]; SLC8A2 [PMID 1324004, 2206910, 2484986, 12406570, 12719981, 14722772 and 4 more]; SLC9A1 [PMID 1324004, 2206910, 2536298, 2581505, 7631746, 7759094 and 11 more]; SLC9A2 [PMID 1324004, 2206910, 2536298, 2581505, 7631746, 7759094 and 11 more]; SLC9A3 [PMID 1324004, 2206910, 2536298, 2581505, 7631746, 7759094 and 11 more]; SLC9A4 [PMID 1324004, 2206910, 2536298, 2581505, 7631746, 7759094 and 11 more]; SLCO1A2 [PMID 8787677, 9007731, 9334206, 12507753, 14722772]; SLCO1B1 [PMID 9007731, 9334206, 10358072, 12507753, 14722772]; SLCO1C1 [PMID 9007731, 9334206, 12507753, 14722772]; SLCO2A1 [PMID 8787677, 9334206, 12507753, 14722772].
RRM2B catalyses a step that follows the step catalysed by SLCO2B1 [PMID 9007731, 9334206, 12507753, 14722772]; SLCO3A1 [PMID 8787677, 9007731, 9334206, 12507753, 14722772]; SLCO4A1 [PMID 8787677, 9007731, 9334206, 12507753, 14722772]; TYMS [PMID 1631094, 2243092, 6882460, 14967037, 15153070].
RRM2B catalyses a step that precedes the step catalysed by ABCD1 [PMID 15907797, 17530838, 18286258]; ACACA [PMID 14722772]; ACACB [PMID 14722772]; ACOT6 [PMID 9153233, 10092594, 10578051, 15907797, 16103133, 16940157 and 2 more]; ACP2 [PMID 1324004, 2206910, 3741411, 6884990, 10884298, 12239217 and 7 more]; ACP3 [PMID 1324004, 2206910, 3741411, 6884990, 10884298, 12239217 and 7 more]; ACP5 [PMID 1324004, 2206910, 3741411, 6884990, 10884298, 12239217 and 7 more]; ACP6 [PMID 1324004, 2206910, 3741411, 6884990, 10884298, 12239217 and 7 more]; ALPG [PMID 1324004, 2206910, 3741411, 6884990, 10884298, 12239217 and 7 more]; ALPI [PMID 1324004, 2206910, 3741411, 6884990, 10884298, 12239217 and 7 more]; ALPL [PMID 1324004, 2206910, 3741411, 6884990, 10884298, 12239217 and 7 more]; ALPP [PMID 1324004, 2206910, 3741411, 6884990, 10884298, 12239217 and 7 more]; ATP1A1 [PMID 1324004, 2206910, 8833915, 9159180, 10456317, 12719981 and 5 more]; ATP1A2 [PMID 1324004, 2206910, 8833915, 9159180, 10456317, 12719981 and 5 more]; ATP1A3 [PMID 1324004, 2206910, 8833915, 9159180, 10456317, 12719981 and 5 more]; ATP1A4 [PMID 1324004, 2206910, 8833915, 9159180, 10456317, 12719981 and 5 more]; ATP1B1 [PMID 1324004, 2206910, 8833915, 9159180, 10456317, 12719981 and 5 more]; ATP1B2 [PMID 1324004, 2206910, 8833915, 9159180, 10456317, 12719981 and 5 more]; ATP1B3 [PMID 1324004, 2206910, 8833915, 9159180, 10456317, 12719981 and 5 more]; ATP1B4 [PMID 1324004, 2206910, 8833915, 9159180, 10456317, 12719981 and 5 more]; BAAT [PMID 1324004, 2206910, 9153233, 10092594, 10578051, 10884298 and 11 more]; CA1 [PMID 7574487, 11101628, 11172051, 11676494, 14600151, 14722772]; CA12 [PMID 7574487, 11101628, 11172051, 11676494, 14600151, 14722772]; CA13 [PMID 7574487, 11101628, 11172051, 11676494, 14600151, 14722772]; CA2 [PMID 7574487, 11101628, 11172051, 11676494, 14600151, 14722772].
RRM2B catalyses a step that precedes the step catalysed by CA3 [PMID 7574487, 11101628, 11172051, 11676494, 14600151, 14722772]; CA4 [PMID 7574487, 11101628, 11172051, 11676494, 14600151, 14722772]; CA7 [PMID 7574487, 11101628, 11172051, 11676494, 14600151, 14722772]; CA9 [PMID 7574487, 11101628, 11172051, 11676494, 14600151, 14722772]; CAD [PMID 14722772]; CMPK1 [PMID 6997299, 8483833, 10462544, 11912132]; CPT1A [PMID 1988962, 15907797, 17530838, 18286258]; CPT1B [PMID 1988962, 15907797, 17530838, 18286258]; CPT1C [PMID 1988962, 15907797, 17530838, 18286258]; CPT2 [PMID 1988962, 15907797, 17530838, 18286258]; DCK [PMID 6997299, 8483833, 9342341, 10387103, 12535661]; DHFR [PMID 1631094, 6504041, 6882460, 15153070]; DUT [PMID 6997299, 8483833, 8631816, 9070952, 12799180]; ENTPD1 [PMID 7592562]; ENTPD3 [PMID 7592562]; ENTPD8 [PMID 7592562]; FADS2 [PMID 15907797, 17530838, 18286258]; FPGS [PMID 1631094, 6882460, 10777604, 15153070]; GSR [PMID 2500149, 6841358, 7294831, 8143727, 15907797, 17530838 and 1 more]; MTHFD1 [PMID 8218174, 8522195, 12207015, 12764149, 12937168]; MTHFD1L [PMID 8218174, 8522195, 12207015, 12764149, 12937168]; MTHFD2 [PMID 8218174, 8522195, 12207015, 12764149, 12937168]; NME1 [PMID 6997299, 7050910, 8483833, 9924799]; NME2 [PMID 6997299, 7050910, 8483833, 9924799]; PRDX6 [PMID 1324004, 2206910, 10753880, 12719981, 15166008, 16956961 and 2 more].
RRM2B catalyses a step that precedes the step catalysed by SCD [PMID 14967823, 15907797, 17530838, 18286258]; SLC11A2 [PMID 11076394, 11076396, 14579113, 14722772]; SLC12A1 [PMID 1324004, 2206910, 7629105, 8640224, 10617769, 12657561 and 7 more]; SLC12A4 [PMID 1324004, 2206910, 8663127, 10187864, 10347194, 10600773 and 8 more]; SLC12A5 [PMID 1324004, 2206910, 8663127, 10187864, 10347194, 10600773 and 8 more]; SLC12A6 [PMID 1324004, 2206910, 8663127, 10187864, 10347194, 10600773 and 8 more]; SLC12A7 [PMID 1324004, 2206910, 8663127, 10187864, 10347194, 10600773 and 8 more]; SLC13A1 [PMID 1324004, 2206910, 10811962, 11161786, 12719981, 14722772 and 4 more]; SLC13A2 [PMID 1324004, 2206910, 8946005, 8967342, 12177002, 12445824 and 6 more]; SLC13A3 [PMID 1324004, 2206910, 10099705, 10794676, 11076394, 11076396 and 7 more]; SLC13A4 [PMID 1324004, 2206910, 10535998, 12719981, 14722772, 15166008 and 4 more]; SLC13A5 [PMID 1324004, 2206910, 8946005, 8967342, 12177002, 12445824 and 6 more]; SLC17A1 [PMID 1324004, 2206910, 8815811, 12719981, 12750889, 12759754 and 6 more]; SLC17A2 [PMID 1324004, 2206910, 8815811, 12719981, 12750889, 12759754 and 6 more]; SLC17A3 [PMID 1324004, 2206910, 8815811, 12719981, 12750889, 12759754 and 6 more]; SLC17A4 [PMID 1324004, 2206910, 8815811, 12719981, 12750889, 12759754 and 6 more]; SLC19A1 [PMID 1631094, 6882460, 11375437, 14770311, 15153070]; SLC20A1 [PMID 1324004, 2206910, 8815811, 12719981, 12750889, 12759754 and 6 more]; SLC23A1 [PMID 1324004, 2206910, 10471399, 10556483, 10556521, 10631088 and 7 more]; SLC24A2 [PMID 1324004, 2206910, 9478004, 10484410, 10662833, 11294880 and 8 more]; SLC24A3 [PMID 1324004, 2206910, 9478004, 10484410, 10662833, 11294880 and 8 more]; SLC26A1 [PMID 12759755, 14722772]; SLC26A11 [PMID 12759755, 14722772]; SLC26A2 [PMID 12759755, 14722772]; SLC26A3 [PMID 12759755, 14722772].
RRM2B catalyses a step that precedes the step catalysed by SLC26A7 [PMID 12759755, 14722772]; SLC26A9 [PMID 12759755, 14722772]; SLC27A2 [PMID 1324004, 2206910, 10479480, 12719981, 12856180, 14722772 and 5 more]; SLC27A3 [PMID 1324004, 2206910, 9878842, 12719981, 12856180, 14722772 and 5 more]; SLC27A4 [PMID 1324004, 2206910, 9878842, 12719981, 12856180, 14722772 and 5 more]; SLC27A5 [PMID 1324004, 2206910, 10479480, 12719981, 12856180, 14722772 and 5 more]; SLC34A2 [PMID 1324004, 2206910, 8815811, 12719981, 12750889, 12759754 and 6 more]; SLC34A3 [PMID 1324004, 2206910, 8815811, 12719981, 12750889, 12759754 and 6 more]; SLC38A3 [PMID 1324004, 2206910, 10823827, 12719981, 12845534, 14722772 and 4 more]; SLC38A5 [PMID 1324004, 2206910, 10823827, 12719981, 12845534, 14722772 and 4 more]; SLC4A1 [PMID 1324004, 2206910, 11302728, 12027221, 12719981, 14722772 and 4 more]; SLC4A10 [PMID 1324004, 2206910, 12719981, 14722772, 15166008, 16956961 and 2 more]; SLC4A2 [PMID 1324004, 2206910, 11302728, 12027221, 12719981, 14722772 and 4 more]; SLC4A7 [PMID 1324004, 2206910, 10993873, 11875267, 12719981, 14722772 and 4 more]; SLC4A8 [PMID 1324004, 2206910, 12719981, 14722772, 15166008, 16956961 and 2 more]; SLC4A9 [PMID 1324004, 2206910, 11302728, 12027221, 12719981, 14722772 and 4 more]; SLC5A1 [PMID 1324004, 1372904, 2206910, 2490366, 7537337, 7789985 and 16 more]; SLC5A10 [PMID 1324004, 1372904, 1415574, 2206910, 7537337, 7789985 and 11 more]; SLC5A11 [PMID 1324004, 1372904, 2206910, 7537337, 7789985, 12039040 and 9 more]; SLC5A12 [PMID 1324004, 1372904, 1415574, 2206910, 7537337, 7789985 and 11 more]; SLC5A2 [PMID 1324004, 1372904, 1415574, 2206910, 7537337, 7789985 and 11 more]; SLC5A3 [PMID 1324004, 1372904, 1415574, 2206910, 2490366, 7537337 and 22 more]; SLC5A5 [PMID 1324004, 1372904, 2206910, 2490366, 7537337, 7789985 and 16 more]; SLC5A7 [PMID 1324004, 2206910, 11027560, 11068039, 12675135, 12719981 and 5 more]; SLC5A9 [PMID 1324004, 1372904, 1415574, 2206910, 7537337, 7789985 and 12 more].
RRM2B catalyses a step that precedes the step catalysed by SLC6A1 [PMID 1324004, 2206910, 12719981, 14722772, 15166008, 16956961 and 2 more]; SLC6A11 [PMID 1324004, 2206910, 12719981, 14722772, 15166008, 16956961 and 2 more]; SLC6A12 [PMID 1324004, 2206910, 12719981, 14722772, 15166008, 16956961 and 2 more]; SLC6A13 [PMID 1324004, 2206910, 12719981, 14722772, 15166008, 16956961 and 2 more]; SLC6A2 [PMID 1324004, 2206910, 12719981, 14722772, 15166008, 16956961 and 2 more]; SLC6A3 [PMID 1324004, 2206910, 12719981, 14722772, 15166008, 16956961 and 2 more]; SLC6A4 [PMID 1324004, 2206910, 12719981, 14722772, 15166008, 16956961 and 2 more]; SLC6A5 [PMID 1324004, 2206910, 12719981, 14722772, 15166008, 16956961 and 2 more]; SLC6A6 [PMID 1324004, 2206910, 8010975, 12719981, 14722772, 15166008 and 3 more]; SLC6A7 [PMID 1324004, 2206910, 12719981, 14722772, 15166008, 16956961 and 2 more]; SLC6A8 [PMID 1324004, 2206910, 12719981, 14722772, 15166008, 16956961 and 2 more]; SLC7A9 [PMID 1324004, 2206910, 11076394, 11076396, 12719981, 12811560 and 6 more]; SLC8A2 [PMID 1324004, 2206910, 2484986, 12406570, 12719981, 14722772 and 4 more]; SLC9A1 [PMID 1324004, 2206910, 2536298, 2581505, 7631746, 7759094 and 11 more]; SLC9A2 [PMID 1324004, 2206910, 2536298, 2581505, 7631746, 7759094 and 11 more]; SLC9A3 [PMID 1324004, 2206910, 2536298, 2581505, 7631746, 7759094 and 11 more]; SLC9A4 [PMID 1324004, 2206910, 2536298, 2581505, 7631746, 7759094 and 11 more]; SLC9A7 [PMID 1324004, 2206910, 11279194, 12719981, 14722772, 15166008 and 4 more]; SLC9A8 [PMID 1324004, 2206910, 11279194, 12719981, 14722772, 15166008 and 4 more]; SLCO1A2 [PMID 8787677, 9007731, 9334206, 12507753, 14722772]; SLCO1B1 [PMID 9007731, 9334206, 10358072, 12507753, 14722772]; SLCO1C1 [PMID 9007731, 9334206, 12507753, 14722772]; SLCO2A1 [PMID 8787677, 9334206, 12507753, 14722772]; SLCO2B1 [PMID 9007731, 9334206, 12507753, 14722772]; SLCO3A1 [PMID 8787677, 9007731, 9334206, 12507753, 14722772].
RRM2B catalyses a step that precedes the step catalysed by SLCO4A1 [PMID 8787677, 9007731, 9334206, 12507753, 14722772].
RRM2B controls consumption of (6S)-5-formyltetrahydrofolate(2-) [PMID 8522195, 12207015, 12764149]; 2-amino-3-oxoadipic acid [PMID 7592562]; 5-aminolevulinic acid [PMID 7592562]; Folate [PMID 1631094, 6882460, 15153070]; UTP(4-) [PMID 6997299, 8483833]; dUTP [PMID 6997299, 8483833]; dihydrofolate(2-) [PMID 1631094, 6882460, 15153070]; ferricytochrome b5 [PMID 15907797, 17530838, 18286258]; ferrocytochrome b5 [PMID 15907797, 17530838, 18286258]; stearoyl-CoA(4-) [PMID 15907797, 17530838, 18286258]; thioredoxin disulfide [PMID 6997299, 8483833]; thioredoxin dithiol [PMID 6997299, 8483833].
RRM2B controls production of (6R)-5,10-methenyltetrahydrofolate [PMID 8522195, 12207015, 12764149]; 2-amino-3-oxoadipic acid [PMID 7592562]; 5-aminolevulinic acid [PMID 7592562]; Folate [PMID 1631094, 6882460, 15153070]; UTP(4-) [PMID 6997299, 8483833]; dUTP [PMID 6997299, 8483833]; dihydrofolate(2-) [PMID 1631094, 6882460, 15153070]; ferricytochrome b5 [PMID 15907797, 17530838, 18286258]; ferrocytochrome b5 [PMID 15907797, 17530838, 18286258]; stearoyl-CoA(4-) [PMID 15907797, 17530838, 18286258]; thioredoxin disulfide [PMID 6997299, 8483833]; thioredoxin dithiol [PMID 6997299, 8483833].
RRM2B controls transport of the chemical Sodium [PMID 1324004, 2206910, 12719981, 14722772, 15166008, 16956961 and 2 more]; chloride [PMID 1324004, 2206910, 12719981, 15166008, 16956961, 18195088 and 1 more]; hydrogencarbonate [PMID 14722772]; taurine [PMID 1324004, 2206910, 12719981, 15166008, 16956961, 18195088 and 1 more].